En2: innate immunity interactions
Curated in InnateDB. Organism: Mus musculus.

- En2 interacts with Irf8 (physical association; En2 dna). chromatin immunoprecipitation array, macrophage, ascites, PMID 21731497